Target: NUDT16
Organism: Homo sapiens
Identifier: Q96DE0
Protein name: U8 snoRNA-decapping enzyme

Regulation collected from pathway and interaction resources:
FOXP3 (Forkhead box protein P3) regulates transcription of NUDT16 [HTRIdb; PMID 20554955]

Intercellular roles and location: intracellular